γ-glutamyl cycle (plant pathway)

Organism: Arabidopsis thaliana
Source: AraCyc 15.0

Identifier: PWYQT-4470
Synonyms: glutathione metabolism; GSH metabolism
Pathway class: γ-Glutamyl Cycles
Linked pathways: glutathione -> glutathione biosynthesis
Evidence: experimental
References: PMID 16660609, 7937837, 1112810, 18768907

Summary:
General background: Glutathione plays many important roles in plants. It helps maintain redox homeostasis, protects against photosynthetically-generated hydrogen peroxide, aids in the sequestration of xenobiotics and heavy metals, participates in cell cycle regulation, and contributes to the amino acid pools [PMID 18768907]. There is evidence that plants and animals share many similar enzymes involved in glutathione metabolism, however, they appear to employ these enzymes differently [PMID 18768907].

About the pathway: This pathway was identified in plants many years after the discovery of the γ-glutamyl cycle pathway. There are a few important differences that distinguish this pathway. First of all, it appears to occur within the cell and may not require the import of compounds from the extracellular space. Second, the γ-glutamyl cyclotransferase(s) in the plant pathway seem to act directly on glutathione, γ-glutamylcysteine, or other γ-glutamyl conjugates, so it does not require the activity of γ-glutamyl transpeptidases [PMID 18768907]. Glutathione is likely to be the primary target of GGC activity in Arabidopsis because γ-glutamylcysteine is present at much lower levels in cells and its concentration does not seem to strongly affect 5OP synthesis [PMID 18768907].

Many of the later steps of the pathway are conserved between the γ-glutamyl cycle variant and this pathway.

First, 5-oxoprolinase (5OPase) produces 5-oxoproline [PMID 18768907]. Similar experiments from other plants also confirm the presence of these enzymatic activities [PMID 7445678] [PMID 16660609] [PMID 11302195]. The final steps to close the cycle are carried out by glutamate-cysteine ligase and glutathione-synthase. The formation of the amide linkage between cysteine and glutamate is catalyzed by the glutamate-cysteine ligase; the reaction has been regarded as rate-limiting step in the formation of glutathione and was characterized in Arabidopsis thaliana [PMID 1112810] [PMID 7937837]. Glutathione synthetase is a physiological dimer and catalyzes the ATP-dependent conversion of L-γ-glutamylcysteine to glutathione. The enzyme has been found and characterized in Arabidopsis confirming its molecular function by recombinant expressed protein and functional complementation of glutathione synthase deficient heterologous organisms [PMID 8612643] [PMID 8914526] [PMID 15302873].

Interestingly, this pathway, and more specifically, 5OP, may be a significant contributor to glutamate pools in the leaves, flowers, and siliques (but not roots) of Arabidopsis plants [PMID 18768907].

Reaction steps:
1. glutathione => 5-oxo-L-proline + L-cysteinyl-glycine (RXNQT-4304)
   enzyme: glutathione γ-glutamyl cyclotransferase, gene not recorded; Km glutathione 1280 µM; evidence: experimental, PMID 18768907. Note: The Vmax of an unpurified GGC enzyme in the presence of glutathione is 0.18 nmol mg^-1 protein min-1 [PMID 18768907].
   follows step 5
2. L-cysteinyl-glycine + H2O => L-cysteine + glycine (EC 3.4.13.18; RXN-6622)
   no enzyme is linked to this step in the database
3. 5-oxo-L-proline + 2 H2O + ATP => H+ + L-glutamate + phosphate + ADP (EC 3.5.2.9; 5-OXOPROLINASE-ATP-HYDROLYSING-RXN)
   enzyme: 5-oxoprolinase, encoded by AT5G37830.1; evidence: experimental, PMID 18768907
   follows step 1, 7
4. L-cysteine + L-glutamate + ATP => H+ + γ-L-glutamyl-L-cysteine + phosphate + ADP (EC 6.3.2.2; GLUTCYSLIG-RXN)
   enzyme: glutamate-cysteine ligase, encoded by AT4G23100.1; activated by cystamine; inhibited by buthionine sulfoximine, glutathione (noncompetitive); Km L-glutamate 9100 µM, L-cysteine 1600 µM, ATP 2700 µM; located in chloroplast, chloroplast stroma; evidence: experimental, PMID 7937837, 1112810, 15180996, 9807829
   follows step 2
5. glycine + γ-L-glutamyl-L-cysteine + ATP => H+ + glutathione + phosphate + ADP (EC 6.3.2.3; GLUTATHIONE-SYN-RXN)
   enzyme: glutathione synthetase, encoded by AT5G27380.1; inhibited by phosphate (noncompetitive), ADP (noncompetitive), glutathione (noncompetitive); Km ATP 57 µM, γ-L-glutamyl-L-cysteine 39 µM, glycine 1510 µM; located in cytosol, chloroplast; evidence: experimental, PMID 8612643, 8914526, 15302873, 8521973
6. glutathione => γ-L-glutamyl-L-cysteine (RXNQT-4306)
   no enzyme is linked to this step in the database
7. γ-L-glutamyl-L-cysteine => 5-oxo-L-proline (RXNQT-4305)
   enzyme: γ-glutamylcysteine γ-glutamyl cyclotransferase, gene not recorded; Km γ-L-glutamyl-L-cysteine 4240 µM; evidence: experimental, PMID 18768907. Note: The Vmax of an unpurified GGC enzyme in the presence of glutathione is 0.52 nmol mg^-1 protein min-1 [PMID 18768907].

Genes (3): OXP1, GSH1, GSH2
